Target: MDP1
Organism: Homo sapiens
Identifier: Q86V88
Protein name: Magnesium-dependent phosphatase 1

Regulation collected from pathway and interaction resources:
- STAT6 (Signal transducer and activator of transcription 6) regulates transcription of MDP1 [PAZAR; PMID 21828071]

Intercellular roles and location: intracellular